Dapk3 (death-associated protein kinase 3)
Mus musculus, PhosphoSitePlus regulatory sites

Protein type: EC 2.7.11.1; KINASE; Kinase, protein; Protein kinase, CAMK; Protein kinase, Ser/Thr (non-receptor); Tumor suppressor
UniProt: O54784

Modified sites with a known effect (1):
- T265 phosphorylation: KDPKRRMtIAQSLEH | domain Pkinase | function: enzymatic activity, induced | process: apoptosis, induced | note: A T265A mutant is unable to activate STAT3 in response to IL-6 stimulation | PMID 16325270
